TMC2 (Homo sapiens): relations recorded in Comparative Toxicogenomics Database
Pathway Commons computed the links between genes from records about chemicals. Many just mean that two genes share a chemical or a treatment in the cited papers.

TMC2 has its expression controlled by PPARA [PMID 19710929].
TMC2 is affected by 4,4'-sulfonyldiphenol [PMID 31601247]; Aflatoxin B2 alpha [PMID 30157460]; S-(1,2-dichlorovinyl)-L-cysteine [PMID 35811015]; aflatoxin B1 [PMID 27153756, 30157460]; benzo[a]pyrene [PMID 27901495]; bisphenol A [PMID 31601247]; diazinon [PMID 22964155]; fulvestrant [PMID 31601247]; pirinixic acid [PMID 19710929].